Pathway: heme O biosynthesis
Organism: Bordetella avium (strain 197N)

Class: Porphyrin-containing compound metabolism

Sub-pathway: heme O from protoheme
Step 1 of 1: Protoheme IX farnesyltransferase, gene ctaB (BAV3280), UniProt Q2KTX0, EC 2.5.1.141
  heme b + (2E,6E)-farnesyl diphosphate + H2O = Fe(II)-heme o + diphosphate [RHEA:28070]
  Location: Cell inner membrane; Multi-pass membrane protein
  Evidence for the pathway: by sequence model
